Organism: Homo sapiens

Ligands in cell-cell communication lists:
1. WNT1 (Proto-oncogene Wnt-1): listed by CellCall (via LIANA), CellChatDB (via LIANA), CellChatDB v2, Cellinker (via LIANA), ICELLNET v2, LIANA consensus, OmniPath ligrecextra; WNT signalling; secreted signaling; KEGG: hsa04310; Wnt pathway; PMID 23209147, 28733458
2. WNT2 (Protein Wnt-2): listed by CellCall (via LIANA), CellChatDB (via LIANA), CellChatDB v2, Cellinker (via LIANA), ICELLNET v2, LIANA consensus, OmniPath ligrecextra; WNT signalling; secreted signaling; KEGG: hsa04310; Wnt pathway; PMID 23209147, 24032637, 35303793
3. WNT2B (Protein Wnt-2b): listed by CellCall (via LIANA), CellChatDB (via LIANA), CellChatDB v2, Cellinker (via LIANA), ICELLNET v2, LIANA consensus, OmniPath ligrecextra; WNT signalling; secreted signaling; KEGG: hsa04310; Wnt pathway; PMID 23209147, 24032637, 35303793
4. WNT3 (Proto-oncogene Wnt-3): listed by CellCall (via LIANA), CellChatDB (via LIANA), CellChatDB v2, Cellinker (via LIANA), ICELLNET v2, LIANA consensus, OmniPath ligrecextra; WNT signalling; secreted signaling; KEGG: hsa04310; Wnt pathway; PMID 23209147, 28733458
5. WNT3A (Protein Wnt-3a): listed by CellCall (via LIANA), CellChatDB (via LIANA), CellChatDB v2, Cellinker (via LIANA), ICELLNET v2, LIANA consensus, OmniPath ligrecextra; WNT signalling; secreted signaling; KEGG: hsa04310; Wnt pathway; PMID 23209147, 28733458
6. WNT7B (Protein Wnt-7b): listed by CellCall (via LIANA), CellChatDB (via LIANA), CellChatDB v2, Cellinker (via LIANA), ICELLNET v2, LIANA consensus, OmniPath ligrecextra; WNT signalling; secreted signaling; KEGG: hsa04310; Wnt pathway; PMID 23209147, 24032637, 35303793
7. WNT9A (Protein Wnt-9a): listed by CellCall (via LIANA), CellChatDB (via LIANA), CellChatDB v2, Cellinker (via LIANA), ICELLNET v2, LIANA consensus, OmniPath ligrecextra; WNT signalling; secreted signaling; KEGG: hsa04310; Wnt pathway; PMID 23209147, 28733458
8. WNT9B (Protein Wnt-9b): listed by CellCall (via LIANA), CellChatDB (via LIANA), CellChatDB v2, Cellinker (via LIANA), ICELLNET v2, LIANA consensus, OmniPath ligrecextra; WNT signalling; secreted signaling; KEGG: hsa04310; Wnt pathway; PMID 23209147, 28733458
9. WNT10A (Protein Wnt-10a): listed by CellCall (via LIANA), CellChatDB (via LIANA), CellChatDB v2, Cellinker (via LIANA), LIANA consensus, OmniPath ligrecextra; WNT signalling; secreted signaling; KEGG: hsa04310; PMID 23209147
10. WNT10B (Protein Wnt-10b): listed by CellCall (via LIANA), CellChatDB (via LIANA), CellChatDB v2, Cellinker (via LIANA), LIANA consensus, OmniPath ligrecextra; WNT signalling; secreted signaling; KEGG: hsa04310; PMID 23209147
11. WNT16 (Protein Wnt-16): listed by CellCall (via LIANA), CellChatDB (via LIANA), CellChatDB v2, Cellinker (via LIANA), LIANA consensus, OmniPath ligrecextra; WNT signalling; secreted signaling; KEGG: hsa04310; PMID 23209147
12. WNT4 (Protein Wnt-4): listed by CellCall (via LIANA), CellChatDB (via LIANA), CellChatDB v2, Cellinker (via LIANA), LIANA consensus, OmniPath ligrecextra; WNT signalling; secreted signaling; KEGG: hsa04310; PMID 23209147
13. WNT6 (Protein Wnt-6): listed by CellCall (via LIANA), CellChatDB (via LIANA), CellChatDB v2, Cellinker (via LIANA), LIANA consensus, OmniPath ligrecextra; WNT signalling; secreted signaling; KEGG: hsa04310; PMID 23209147
14. WNT7A (Protein Wnt-7a): listed by CellCall (via LIANA), CellChatDB (via LIANA), CellChatDB v2, Cellinker (via LIANA), LIANA consensus, OmniPath ligrecextra; WNT signalling; secreted signaling; KEGG: hsa04310; PMID 23209147
15. WNT8A (Protein Wnt-8a): listed by CellCall (via LIANA), CellChatDB (via LIANA), CellChatDB v2, Cellinker (via LIANA), LIANA consensus, OmniPath ligrecextra; WNT signalling; secreted signaling; KEGG: hsa04310; PMID 23209147
16. WNT8B (Protein Wnt-8b): listed by CellCall (via LIANA), CellChatDB (via LIANA), CellChatDB v2, Cellinker (via LIANA), LIANA consensus, OmniPath ligrecextra; WNT signalling; secreted signaling; KEGG: hsa04310; PMID 23209147
17. APCDD1 (Protein APCDD1): listed by OmniPath ligrecextra; inhibition
18. BAMBI (BMP and activin membrane-bound inhibitor homolog): listed by OmniPath ligrecextra; stimulation
19. RNF43 (E3 ubiquitin-protein ligase RNF43): listed by OmniPath ligrecextra; inhibition
20. WNT5B (Protein Wnt-5b): listed by ICELLNET v2; Wnt pathway; PMID 34017835
21. ZNRF3 (E3 ubiquitin-protein ligase ZNRF3): listed by OmniPath ligrecextra; inhibition

Receptor: FZD4+LRP6